Pathway figure: Simplified model for the cuticular wax biosynthesis and its roles in regulating plant–pathogen interactions
Paper: Update on Cuticular Wax Biosynthesis and Its Roles in Plant Disease Resistance. Xiaoyu Wang, et al. Int J Mol Sci. 2020 Aug;21(15):5514. PMC7432125, F1
Automatic matches of the figure's words to Homo sapiens gene names (unchecked): CER1

Caption: A simplified model for the cuticular wax biosynthesis and its roles in regulating plant–pathogen interactions. The biosynthesis of the cuticular wax mixture starts from the elongation of C16 or C18 fatty acid-coenzyme A (CoA) by fatty acid elongase (FAE) complex and ECERIFERUM2 (CER2) proteins. The elongated very-long-chain (VLC) acyl-CoAs are then modified into aldehydes, alkanes, secondary alcohols, and ketones by an alkane-forming pathway (shown in blue) or into primary alcohols and wax esters by an alcohol-forming pathway (shown in pink). Names shown in red denote proteins involved in the regulation of plant-pathogen interactions. For steps involving multiple paralogs, only the gene subfamily name is given in black. Circle, square, and triangle denote plant-bacterial pathogen interaction, plant-fungal pathogen interaction, and plant–insect interaction, respectively. Positive and negative regulations of plant–pathogen interaction are individually shown in green and red colors, respectively. The model for the cuticular wax biosynthesis was built on Yeast and Rose. 2013, and Lewandowska et al., 2020 [,].
